Curated chemical-gene interactions, Comparative Toxicogenomics Database
Organism: organism not stated

The compound results in increased activity of protein:
- CASP3, CASP7 (PMID 21174434)

Compound: silmitasertib (MeSH C555142)
